Reaction catalysed:
- Hydrolysis of (1->4)-alpha-D-glucosidic linkages in polysaccharides so as to remove successive maltose units from the non-reducing ends of the chains
Cofactors recorded on its proteins: Ca(2+) (5)

Swiss-Prot proteins (25 in 18 organisms):
- Arabidopsis thaliana (Mouse-ear cress): BAM1 (Q9LIR6), BAM2 (O65258), BAM3 (O23553), BAM5 (P25853), BAM6 (Q8L762), BAM7 (O80831), BAM8 (Q9FH80)
- Bacillus cereus: spoII (P36924)
- Cytobacillus firmus (Bacillus firmus): P96513
- Glycine max (Soybean) (Glycine hispida): BMY1 (P10538)
- Hordeum vulgare (Barley): BMY1 (P16098)
- Hordeum vulgare subsp. spontaneum (Wild barley) (Hordeum spontaneum): BMY1 (P82993)
- Ipomoea batatas (Sweet potato) (Convolvulus batatas): BMY1 (P10537)
- Medicago sativa (Alfalfa): BMY1 (O22585)
- Niallia circulans (Bacillus circulans): P06547
- Oryza sativa subsp. japonica (Rice): BAMY1 (Q9AV88), BAMY2 (Q10RZ1)
- Paenibacillus polymyxa (Bacillus polymyxa): P21543
- Secale cereale (Rye): BMY1 (P30271)
- Thermoanaerobacterium thermosulfurigenes (Clostridium thermosulfurogenes): P19584
- Trichomonas vaginalis (strain ATCC PRA-98 / G3): TVAG_080000 (A2FBF3)
- Trifolium repens (Creeping white clover): BMY1 (O65015)
- Triticum aestivum (Wheat): BMY1 (P93594)
- Vigna unguiculata (Cowpea): BMY1 (O64407)
- Zea mays (Maize): BMY1 (P55005)

This is EC 3.2.1.2, beta-amylase.
Other names: 4-alpha-D-glucan maltohydrolase; glycogenase; saccharogen amylase
Class: Hydrolases (EC 3.-.-.-) > Glycosylases (EC 3.2.-.-) > Glycosidases, i.e. enzymes hydrolyzing O- and S-glycosyl compounds (EC 3.2.1.-)
Comments:
- Acts on starch, glycogen and related polysaccharides and oligosaccharides producing beta-maltose by an inversion.
